SSH3 (Homo sapiens): relations recorded in PhosphoSitePlus

SSH3 has its phosphorylation controlled by AURKB [PMID 18212344, 18669648, 20044836, 20068231, 20071362, 20166139 and 20 more].